1-(9Z)-octadecenoyl,2-(11Z)-octadecenoyl-sn-glycerol 3-phosphate (cpd30438) in ModelSEED biochemistry

Formed in:
- cis-octadec-11-enoyl-[acyl-carrier protein] + 1-octadec-9-enoyl-sn-glycerol 3-phosphate <=> ACP + 1-(9Z)-octadecenoyl,2-(11Z)-octadecenoyl-sn-glycerol 3-phosphate (rxn34854)
- 1-octadec-9-enoyl-sn-glycerol 3-phosphate + (11Z)-octadecenoyl-coa <=> CoA + 1-(9Z)-octadecenoyl,2-(11Z)-octadecenoyl-sn-glycerol 3-phosphate (rxn34863)
- ATP + 1,2-Diacyl-sn-glycerol (1-(9Z)-octadecenoyl,2-(11Z)-octadecenoyl, 18:1(9Z)/18:1(11Z)) <=> ADP + H+ + 1-(9Z)-octadecenoyl,2-(11Z)-octadecenoyl-sn-glycerol 3-phosphate (rxn34888)
Consumed in:
- H2O + 1-(9Z)-octadecenoyl,2-(11Z)-octadecenoyl-sn-glycerol 3-phosphate <=> Phosphate + 1,2-Diacyl-sn-glycerol (1-(9Z)-octadecenoyl,2-(11Z)-octadecenoyl, 18:1(9Z)/18:1(11Z)) (rxn35007)
- 1,2-Diacyl-sn-glycerol (1-hexadecanoyl,2-(11Z)-octadecenoyl, 16:0/18:1(11Z)) + 1-(9Z)-octadecenoyl,2-(11Z)-octadecenoyl-sn-glycerol 3-phosphate <=> 1-octadec-9-enoyl-sn-glycerol 3-phosphate + Triacylglycerol (16:0/18:1(11Z)/18:1(11Z)) (rxn35025)
- 1,2-Diacyl-sn-glycerol (1-hexadecanoyl,2-(9Z)-octadecenoyl, 16:0/18:1(9Z)) + 1-(9Z)-octadecenoyl,2-(11Z)-octadecenoyl-sn-glycerol 3-phosphate <=> 1-octadec-9-enoyl-sn-glycerol 3-phosphate + Triacylglycerol (16:0/18:1(9Z)/18:1(11Z)) (rxn35034)
- 1,2-Diacyl-sn-glycerol (1-octadecanoyl,2-(9Z)-octadecenoyl, 18:0/18:1(9Z)) + 1-(9Z)-octadecenoyl,2-(11Z)-octadecenoyl-sn-glycerol 3-phosphate <=> 1-octadec-9-enoyl-sn-glycerol 3-phosphate + Triacylglycerol (18:0/18:1(9Z)/18:1(11Z)) (rxn35043)
- 1,2-Diacyl-sn-glycerol (1,2-di-(11Z)-octadecenoyl, 18:1(11Z)/18:1(11Z)) + 1-(9Z)-octadecenoyl,2-(11Z)-octadecenoyl-sn-glycerol 3-phosphate <=> 1-octadec-9-enoyl-sn-glycerol 3-phosphate + Triacylglycerol (18:1(11Z)/18:1(11Z)/18:1(11Z)) (rxn35052)
- 1,2-Diacyl-sn-glycerol (1-(11Z)-octadecenoyl,2-(9Z)-octadecenoyl, 18:1(11Z)/18:1(9Z)) + 1-(9Z)-octadecenoyl,2-(11Z)-octadecenoyl-sn-glycerol 3-phosphate <=> 1-octadec-9-enoyl-sn-glycerol 3-phosphate + Triacylglycerol (18:1(11Z)/18:1(9Z)/18:1(11Z)) (rxn35061)
- 1,2-Diacyl-sn-glycerol (1-(9Z)-octadecenoyl,2-(11Z)-octadecenoyl, 18:1(9Z)/18:1(11Z)) + 1-(9Z)-octadecenoyl,2-(11Z)-octadecenoyl-sn-glycerol 3-phosphate <=> 1-octadec-9-enoyl-sn-glycerol 3-phosphate + Triacylglycerol (18:1(9Z)/18:1(11Z)/18:1(11Z)) (rxn35070)
- 1,2-Diacyl-sn-glycerol (1,2-di-(9Z)-octadecenoyl, 18:1(9Z)/18:1(9Z)) + 1-(9Z)-octadecenoyl,2-(11Z)-octadecenoyl-sn-glycerol 3-phosphate <=> 1-octadec-9-enoyl-sn-glycerol 3-phosphate + Triacylglycerol (18:1(9Z)/18:1(9Z)/18:1(11Z)) (rxn35079)